MNXR163762: reaction in the MetaNetX namespace

Reaction: UDP + G13097 = G13096 + UDP-D-xylose
Not balanced or not checked.
EC numbers: 2.4.2.-

The same reaction in each source database:
- KEGG R12297: G13096 + UDP-D-xylose <=> G13097 + UDP
